LPAR1 (Homo sapiens): relations recorded in Comparative Toxicogenomics Database
Pathway Commons computed the links between genes from records about chemicals. Many just mean that two genes share a chemical or a treatment in the cited papers.

LPAR1 changes the state of NFE2L2 [PMID 25398768].
LPAR1 has its expression controlled by ESR2 [PMID 20404318]; NOG [PMID 27188386].
LPAR1 has its state changed by CXCL8 [PMID 25435355, 28238931]; ENPP2 [PMID 16224106]; HSPA1A [PMID 25435355, 31730894].
LPAR1 is affected by 17beta-estradiol [PMID 14699072, 15598610, 20404318, 23557687]; 2,3,7,8-tetrachlorodibenzodioxine [PMID 18691609, 19684285]; 2-methylcholine [PMID 21179406]; 4,4'-sulfonyldiphenol [PMID 30616060, 30951980]; 5-aza-2'-deoxycytidine [PMID 17330099]; N(alpha)-methyl-L-tryptophan [PMID 31054353]; Selenium [PMID 19244175]; Vitamin E [PMID 19244175]; all-trans-retinoic acid [PMID 21934132, 23724009]; aristolochic acid A [PMID 33212167]; atrazine [PMID 22378314]; belinostat [PMID 27188386]; benzo[a]pyrene [PMID 25435355, 27901495]; benzo[a]pyrene diol epoxide I [PMID 20382639]; butan-1-ol [PMID 29432896]; butanal [PMID 26079696]; calcitriol [PMID 26485663]; clothianidin [PMID 31626844]; cocaine [PMID 15009677]; curcumin [PMID 17999991]; dorsomorphin [PMID 27188386]; ethyl methanesulfonate [PMID 23649840]; fonofos [PMID 22847954]; lead(0) [PMID 19921347, 28903495]; lysophosphatidic acid [PMID 16224106].
LPAR1 is affected by methylarsonous acid [PMID 24625837]; parathion [PMID 22847954]; phenylmercury acetate [PMID 26272509, 27188386]; terbufos [PMID 22847954]; trichostatin A [PMID 26272509, 27188386]; triclosan [PMID 30510588]; valproic acid [PMID 19101580, 19136453, 23179753, 23665938, 24383497, 24896083 and 5 more]; vorinostat [PMID 17330099].
LPAR1 is in a complex with CXCR1.